The unfolded protein response in immunity and inflammation
The unfolded protein response in immunity and inflammation. Joep Grootjans, et al. Nat Rev Immunol. ;16(8):469-484. PMC5310224, F3

a | Upon Toll-like receptor (TLR) ligation, the inositol-requiring enzyme 1α (IRE1α) arm of the unfolded protein response (UPR) is activated through a mechanism that requires TNF receptor-associated factor 6 (TRAF6) recruitment to the TLR and reactive oxygen species (ROS) production by the NADPH oxidase NOX2. Spliced X-box binding protein 1 (XBP1s) functions as a transcription factor for the pro-inflammatory cytokines interleukin-6 (Il6) and tumour necrosis factor (Tnf). In a separate pathway, translation of activating transcription factor 4 (Atf4) mRNA is inhibited by TLR4 ligation, which decreases C/EBP homologous protein (CHOP) levels and apoptosis in activated macrophages. This favours macrophage survival and as such facilitates the immune response. b | In the absence of TLR signalling, phosphorylated IRE1α is subject to protein phosphatase 2A (PP2A)-mediated dephosphorylation and inactivation (left panel). Upon TLR ligation, however, TRAF6 interacts with and catalyses the ubiquitylation of IRE1α, which prevents PP2A–mediated dephosphorylation and inactivation of IRE1α, thereby amplifying inflammation (right panel). c | Endoplasmic reticulum (ER) stress-induced activation of IRE1α can induce Il1b transcription through glycogen synthase kinase 3β (GSK3β), which simultaneously inhibits Xbp1 splicing and thereby the transcription of XBP1s target genes, including Tnf.

Text mining of the figure suggests these Homo sapiens genes: TLR4, TRAF6, ATF4, TNF, GSK3B, IL1B
Text mining of the figure suggests these Mus musculus genes: Tlr4, Traf6, Atf4, Tnf, Gsk3b, Il1b
